Organism: Xanthomonas campestris pv. campestris (strain 8004)

Sub-pathway: 1-deoxy-D-xylulose 5-phosphate from D-glyceraldehyde 3-phosphate and pyruvate
Step 1 of 1: 1-deoxy-D-xylulose-5-phosphate synthase, gene dxs (XC_1678), UniProt Q4UW29, EC 2.2.1.7
  D-glyceraldehyde 3-phosphate + pyruvate + H(+) = 1-deoxy-D-xylulose 5-phosphate + CO2 [RHEA:12605]
  Cofactors: Mg(2+), thiamine diphosphate
  Evidence for the pathway: by sequence model

Pathway: 1-deoxy-D-xylulose 5-phosphate biosynthesis (metabolic intermediate biosynthesis) in Xanthomonas campestris pv. campestris (strain 8004).
